Tetrahydrofolate interconversion in Solibacter usitatus (strain Ellin6076)

Class: One-carbon metabolism

Member: Bifunctional protein FolD, gene folD (Acid_4780), UniProt Q01X76, EC 1.5.1.5, 3.5.4.9
  (6R)-5,10-methylene-5,6,7,8-tetrahydrofolate + NADP(+) = (6R)-5,10-methenyltetrahydrofolate + NADPH [RHEA:22812]
  (6R)-5,10-methenyltetrahydrofolate + H2O = (6R)-10-formyltetrahydrofolate + H(+) [RHEA:23700]
  Evidence for the pathway: by sequence model
Member: Serine hydroxymethyltransferase, gene glyA (Acid_7017), UniProt Q01QZ0, EC 2.1.2.1
  (6R)-5,10-methylene-5,6,7,8-tetrahydrofolate + glycine + H2O = (6S)-5,6,7,8-tetrahydrofolate + L-serine [RHEA:15481]
  Cofactors: pyridoxal 5'-phosphate
  Location: Cytoplasm
  Evidence for the pathway: by sequence model
